Estradiol
Felis catus, Comparative Toxicogenomics Database, MeSH D004958

Interactions in context:
- ESR1 protein promotes the reaction [Estradiol results in increased abundance of Dinoprost] (PMID 20334988)
- [Progesterone co-treated with Estradiol] results in increased expression of PTGES mRNA (PMID 22583354)
- [Progesterone co-treated with Estradiol] results in increased expression of PTGS2 mRNA (PMID 22583354)
